The Outer Membrane LolAB Lipoprotein Insertion Apparatus (LolAB) Family (TC 1.B.46)

Transporter Classification Database family. Class 1: Channels/Pores; subclass 1.B: β-Barrel Porins.

LolA is a periplasmic chaperone protein of E. coli that translocates lipoproteins destined for the outer membrane from the inner membrane to the outer membrane protein, LolB, which appears to insert the substrate lipoprotein into the outer membrane. LolB is essential for bacterial growth and lipoprotein insertion (Tanaka et al., 2001). LolA shows limited but significant sequence similarity to the autotransporter (AT) protein of the Helicobacter mustelae surface ring protein, Hsr (TC #1.B.12.7.1). LolB shows slight sequence similarity to a central portion of the H. influenzae protective surface antigen D15 (TC #1.B.33.1.2). The crystal structures of both LolA and LolB have been solved (Takeda et al., 2003). They show similar folds. Homologues of LolA include LppX which is thought to translocate phthiocerol dimycocerosates (DIM) to the outer membranes of mycobacterial species (Sulzenbacher et al., 2006). Outer membrane lipoproteins and their export has been reviewed (Wilson and Bernstein 2015).

An area in the same regions of LolA and LolB mediate LolA/LolB interaction with each other (Okuda and Tokuda, 2009). This area is located at the entrance of the hydrophobic cavity. This area in LolA is involved in the interaction with a membrane subunit, LolC, whereas no cross-linking occurs between LolA and the other membrane subunit, LolE, or ATP-binding subunit LolD, despite the structural similarity between LolC and LolE. The hydrophobic cavities of LolA and LolB were both found to bind lipoproteins inside. These results indicate that the transfer of the lipoproteins through Lol proteins occurs in a mouth-to-mouth manner (Okuda and Tokuda, 2009). The LolA-LolB complex appears to form a tunnel-like structure, where the hydrophobic insides of LolA and LolB are connected. This enables lipoproteins to be transferred from LolA to LolB. Opening and closing of the hydrophobic cavity of LolA couple to lipoprotein binding and release (Oguchi et al., 2008).

Sorting of E. coli lipoproteins to the outer membrane is catalyzed by the Lol system composed of five proteins, LolA through LolE. An ATP-binding cassette transporter LolCDE complex (3.A.1.125.1; see Watanabe et al., 2007) recognizes a newly synthesized outer membrane-directed lipoprotein on the periplasmic leaflet of the inner membrane and mediates the detachment of lipoproteins from the inner membrane in the presence of a periplasmic carrier protein, LolA. LolA forms a soluble complex with one molecule of lipoprotein and traverses the periplasmic space to reach a lipoprotein-specific outer membrane receptor, LolB. LolB, itself an outer membrane lipoprotein, receives a lipoprotein from LolA and then incorporates it into the outer membrane (Tanaka et al., 2007). A short helix in the C-terminal region of LolA is important for the specific membrane localization of lipoproteins (Okuda et al., 2008).

The role of a substrate lipoprotein Asp residue at position 2 in lipoprotein sorting has been extensively studied. The Asp residue functions as a LolCDE avoidance signal because LolCDE does not recognize lipoproteins with Asp at position 2. Both the negative charge of the Asp residue and the positive charge of phosphatidylethanolamine are critical for the LolCDE avoidance.

E. coli lipoproteins are sorted to the outer membrane by default. Only Asp at position 2 actively functions as an intrinsic inner membrane retention signal. However, lipoproteins of Pseudomonas aeruginosa are sorted according to the residues at positions 3 and 4. The five Lol proteins are responsible for the sorting of lipoproteins to the outer membrane of P. aeruginosa, as in the case of E. coli lipoproteins, but differences in lipoprotein sorting signals reflect differences in the properties of LolCDE in these two organisms (Tanaka et al., 2007).

Escherichia coli lipoproteins are localized to either the inner or the outer membrane depending on the residue that is present next to the N-terminal acylated Cys. Asp at position 2 causes the retention of lipoproteins in the inner membrane. In contrast, the residues at positions 3 and 4 determine the membrane specificity of lipoproteins in Pseudomonas aeruginosa. The five Lol proteins involved in the sorting of E. coli lipoproteins are conserved in P. aeruginosa. The LolCDE homologue thus purified has been reconstituted into proteoliposomes with lipoproteins (Tanaka et al., 2007). When incubated in the presence of ATP and a LolA homologue, the reconstituted LolCDE homologue released lipoproteins, leading to the formation of a LolA-lipoprotein complex. Lipoproteins were then incorporated into the outer membrane depending on a LolB homologue. As revealed in vivo, lipoproteins with Lys and Ser at positions 3 and 4, respectively, remained in proteoliposomes. On the other hand, E. coli LolCDE released lipoproteins with this signal and transferred them to LolA of not only E. coli but also P. aeruginosa. Thus, Lol proteins are responsible for the sorting of lipoproteins to the outer membrane of P. aeruginosa, as in the case of E. coli, but they respond differently to inner membrane retention signals.

VioE, an unusual enzyme with no characterized homologues, plays a key role in the biosynthesis of violacein, a purple pigment with antibacterial and cytotoxic properties. Without bound cofactors or metals, VioE, from the bacterium Chromobacterium violaceum, mediates a 1,2 shift of an indole ring and oxidative chemistry to generate prodeoxyviolacein, a precursor to violacein. 1.21 A resolution structure of VioE shows that the enzyme shares a core fold previously described for lipoprotein transporter proteins LolA and LolB (Ryan et al., 2008). For both LolB and VioE, a bound polyethylene glycol molecule suggests the location of the binding and/or active site of the protein. Mutations of residues near the bound polyethylene glycol molecule in VioE identified the active site and five residues important for binding or catalysis. VioE may act as a catalytic chaperone, using a fold previously associated with lipoprotein transporters, to catalyze the production of its prodeoxyviolacein product (Ryan et al., 2008).

The reaction believed to be catalyzed by the LolAB pair is:

lipoprotein (inner membrane) → lipoprotein (outer membrane).